Organism: Saccharomyces cerevisiae S288C
Source: CYC2008 curated catalogue

Subunits:
1. SEC62
2. SEC63
3. SEC66
4. SEC72

Method: Affinity Capture-Western
References: PMID 2000150

Complex: Sec62p/Sec63p complex